Rgt2p is glucose sensor
GO-CAM causal activity model. Organism: Saccharomyces cerevisiae S288C.

Activities:
1. D-glucose binding, enabled by RGT2 [PMID 29954842]
   occurs in: plasma membrane [PMID 8901598]
   part of: glucose mediated signaling pathway [PMID 9564039]

Gene products: RGT2